CDKN2A (Homo sapiens): relations recorded in HumanCyc
The pairs below are inferred automatically from reactions and complexes. Any citations are for those, not for the pair itself.

CDKN2A catalyses a step that follows the step catalysed by OGA [PMID 11788610].